KMT2B: innate immunity interactions
Curated in InnateDB. Organism: Homo sapiens.

- EGR1 interacts with KMT2B (physical association; KMT2B dna). chromatin immunoprecipitation array, monocyte, peripheral blood, PMID 19374776